Disease: 3M syndrome
KEGG disease H00509
Category: Congenital malformation

The 3M syndrome is an autosomal recessive disorder characterized by pre- and postnatal growth retardation. It is caused by mutations in CUL7 and OBSL1.

Genes
- (3M1) CUL7 (cullin 7)
- (3M2) OBSL1 (obscurin like cytoskeletal adaptor 1)
- (3M3) CCDC8 (coiled-coil domain containing 8 subunit of 3M complex)

Pathways
- Ubiquitin mediated proteolysis (hsa04120)

Classification
- Human diseases in ICD-11 classification > 20 Developmental anomalies > Multiple developmental anomalies or syndromes > LD24  Syndromes with skeletal anomalies as a major feature

Cross-references
- ICD-11: LD24.D
- MeSH: C535314 C567862
- OMIM: 273750 612921 614205

References
- Huber C et al. The 3M syndrome. Best Pract Res Clin Endocrinol Metab 25:143-51 (2011) doi:10.1016/j.beem.2010.08.015
- Huber C et al. A large-scale mutation search reveals genetic heterogeneity in 3M syndrome. Eur J Hum Genet 17:395-400 (2009) PMID:19225462 [CUL7]
- Hanson D et al. The primordial growth disorder 3-M syndrome connects ubiquitination to the cytoskeletal adaptor OBSL1. Am J Hum Genet 84:801-6 (2009) PMID:19481195 [OBSL1]
- Hanson D et al. Exome sequencing identifies CCDC8 mutations in 3-M syndrome, suggesting that CCDC8 contributes in a pathway with CUL7 and OBSL1 to control human growth. Am J Hum Genet 89:148-53 (2011) PMID:21737058 [CCDC8]
